Pathway figure: Depiction of genetic dependencies in cancer
Paper: Functional genomics approaches to improve pre‐clinical drug screening and biomarker discovery. Long V Nguyen, et al. EMBO Mol Med. 2021 Sep 7;13(9):e13189. PMC8422077, F2
Automatic matches of the figure's words to Homo sapiens gene names (unchecked): VPS4A, VPS4B, EGF, EGFR, BRAF
Automatic matches of the figure's words to Mus musculus gene names (unchecked): Vps4a, Vps4b, Egf, Egfr, ras, Braf

Caption: Synthetic lethality is depicted on the left, using VPS4A on chromosome 16q and VPS4B on chromosome 18q as an example. When 16q or 18q deletions occur separately, there is no effect on tumour growth. However, when VPS4B is inhibited in tumour cells with 16q deletion, or when VPS4A is inhibited in tumour cells with 18q deletion, synthetic lethality occurs and there is cell death (Neggers et al, ). Oncogenic addiction is depicted on the right, using BRAF as an example. In cells harbouring an oncogenic BRAF‐V600E mutation, there is constitutive activation of the signalling pathway leading to cell growth and proliferation. However, these cells are particularly sensitive to knockdown or inhibition of BRAF, which leads to cell death, as the cells are dependent on this signalling pathway for continued growth (Settleman, ).
